# Lpl, lipoprotein lipase (Mus musculus)

Lipid-related gene in the LIPID MAPS Proteome Database (LMP001697). Gene ID 16956. UniProt P11152.

Synonyms: -
Alternate names: lipoprotein lipase; O 1-4-5
Map Location: 8 B3.3 8 33.88 cM
EC Number: 3.1.1.34
Catalytic Activity: Triacylglycerol + H(2)O = diacylglycerol + a carboxylate.
Function: The primary function of this lipase is the hydrolysis of triglycerides of circulating chylomicrons and very low density lipoproteins (VLDL). Binding to heparin sulfate proteogylcans at the cell surface is vital to the function. The apolipoprotein, APOC2, acts as a coactivator of LPL activity in the presence of lipids on the luminal surface of vascular endothelium (By similarity). {ECO:0000250}.
Ptm: Tyrosine nitration after lipopolysaccharide (LPS) challenge down-regulates the lipase activity. {ECO:0000250}.
Similarity: Belongs to the AB hydrolase superfamily. Lipase family. {ECO:0000305}.
Similarity: Contains 1 PLAT domain. {ECO:0000255 PROSITE- ProRule:PRU00152}.
Subcellular Location: Cell membrane {ECO:0000250}; Lipid-anchor, GPI-anchor {ECO:0000250}. Secreted {ECO:0000250}. Note=Locates to the plasma membrane of microvilli of hepatocytes with triacyl- glycerol-rich lipoproteins (TRL). Some of the bound LPL is then internalized and located inside non-coated endocytic vesicles (By similarity). {ECO:0000250}.
Subunit: Homodimer (By similarity). Interacts with APOC2; the interaction activates LPL activity in the presence of lipids (By similarity). Interacts with GPIHBP1. {ECO:0000250, ECO:0000269 PubMed:17403372}.
Tissue Specificity: Expressed in liver, epididymal fat, heart, psoas muscle, lactating mammary gland, adrenal, lung, and ovary. Highest levels in heart and adrenal gland. {ECO:0000269 PubMed:2723548}.
KEGG pathways: Alzheimer's disease
GO function: heparin binding (IEA); lipoprotein lipase activity (IDA); triglyceride binding (IEA); triglyceride lipase activity (IDA)
GO process: positive regulation of cholesterol storage (IEA); positive regulation of macrophage derived foam cell differentiation (IGI); positive regulation of sequestering of triglyceride (IEA); response to cold (IEA); response to drug (IEA); triglyceride biosynthetic process (IEA); triglyceride catabolic process (IDA); triglyceride homeostasis (IEA)
GO component: anchored component of membrane (IEA); cell surface (IDA); chylomicron (IEA); extracellular matrix (IEA); extracellular space (IDA); extracellular vesicular exosome (IEA); plasma membrane (IEA); very-low-density lipoprotein particle (IEA)
Domains: Alpha/Beta hydrolase fold; Lipase, N-terminal; Lipase/lipooxygenase, PLAT/LH2; Lipoprotein lipase; Lipoprotein_lipase_LIPH; PLAT/LH2 domain; Triacylglycerol lipase family